Pathway: UDP-4-deoxy-4-formamido-beta-L-arabinose biosynthesis
Organism: Escherichia coli O7:K1 (strain IAI39 / ExPEC)

Class: Nucleotide-sugar biosynthesis

Sub-pathway: UDP-4-deoxy-4-formamido-beta-L-arabinose from UDP-alpha-D-glucuronate
Step 1 of 3: Bifunctional polymyxin resistance protein ArnA, gene arnA (ECIAI39_2402), UniProt B7NNT4, EC 2.1.2.13, 1.1.1.305
  UDP-alpha-D-glucuronate + NAD(+) = UDP-beta-L-threo-pentopyranos-4-ulose + CO2 + NADH [RHEA:24702]
  UDP-4-amino-4-deoxy-beta-L-arabinose + (6R)-10-formyltetrahydrofolate = UDP-4-deoxy-4-formamido-beta-L-arabinose + (6S)-5,6,7,8-tetrahydrofolate + H(+) [RHEA:24706]
  Evidence for the pathway: by sequence model
Step 2 of 3: UDP-4-amino-4-deoxy-L-arabinose--oxoglutarate aminotransferase, gene arnB (ECIAI39_2400), UniProt B7NNT2, EC 2.6.1.87
  UDP-4-amino-4-deoxy-beta-L-arabinose + 2-oxoglutarate = UDP-beta-L-threo-pentopyranos-4-ulose + L-glutamate [RHEA:24710]
  Cofactors: pyridoxal 5'-phosphate
  Evidence for the pathway: by sequence model
Step 3 of 3: Bifunctional polymyxin resistance protein ArnA, gene arnA (ECIAI39_2402), UniProt B7NNT4, EC 2.1.2.13, 1.1.1.305
  UDP-alpha-D-glucuronate + NAD(+) = UDP-beta-L-threo-pentopyranos-4-ulose + CO2 + NADH [RHEA:24702]
  UDP-4-amino-4-deoxy-beta-L-arabinose + (6R)-10-formyltetrahydrofolate = UDP-4-deoxy-4-formamido-beta-L-arabinose + (6S)-5,6,7,8-tetrahydrofolate + H(+) [RHEA:24706]
  Function: Bifunctional enzyme that catalyzes the oxidative decarboxylation of UDP-glucuronic acid (UDP-GlcUA) to UDP-4-keto-arabinose (UDP-Ara4O) and the addition of a formyl group to UDP-4-amino-4-deoxy-L-arabinose (UDP-L-Ara4N) to form UDP-L-4-formamido-arabinose (UDP-L-Ara4FN). The modified arabinose is attached to lipid A and is required for resistance to polymyxin and cationic antimicrobial peptides.
  Evidence for the pathway: by sequence model
